# ferruginol monooxygenase
EC 1.14.14.60
Class: Oxidoreductases > Acting on paired donors, with incorporation or reduction of molecular oxygen > With reduced flavin or flavoprotein as one donor, and incorporation of one atom of oxygen into the other donor
Systematic name: ferruginol,[reduced NADPH---hemoprotein reductase]:oxygen oxidoreductase (11-hydroxyferruginol-forming)
Also called: CYP76AH24; CYP76AH3

Reaction:
  ferruginol + [reduced NADPH---hemoprotein reductase] + O2 = 11-hydroxyferruginol + [oxidized NADPH---hemoprotein reductase] + H2O

Reactions in KEGG:
  Sugiol + [Reduced NADPH---hemoprotein reductase] + Oxygen <=> 11-Hydroxysugiol + [Oxidized NADPH---hemoprotein reductase] + H2O (R11988)
  Ferruginol + [Reduced NADPH---hemoprotein reductase] + Oxygen <=> 11-Hydroxyferruginol + [Oxidized NADPH---hemoprotein reductase] + H2O (R11951)

Substrates:
  ferruginol; [reduced NADPH---hemoprotein reductase]; O2

Products:
  11-hydroxyferruginol; [oxidized NADPH---hemoprotein reductase]; H2O

Pathways:
  Diterpenoid biosynthesis (map00904)
  Biosynthesis of secondary metabolites (map01110)

Comment:
  A cytochrome P-450 (heme-thiolate) protein isolated from the plants Salvia pomifera (apple sage) and Salvia miltiorrhiza (danshen). 11-Hydroxyferruginol is a precursor of carnosic acid, a potent antioxidant.

Orthologs:
  ferruginol monooxygenase / sugiol synthase (CYP76AH3, K22635)
  ferruginol synthase / ferruginol monooxygenase (CYP76AH24, K22636)

History:
  EC 1.14.14.60 created 2018

References:
  Ignea C et al. Carnosic acid biosynthesis elucidated by a synthetic biology platform. Proc Natl Acad Sci U S A 113:3681-6 (2016) PMID:26976595
  Scheler U et al. Elucidation of the biosynthesis of carnosic acid and its reconstitution in yeast. Nat Commun 7:12942 (2016) PMID:27703160
  Guo J et al. Cytochrome P450 promiscuity leads to a bifurcating biosynthetic pathway for tanshinones. New Phytol 210:525-34 (2016) PMID:26682704
